Published model iAN840m: Reactions with no subsystem (part 2 of 2)
Organism: an organism that the file does not name
315 reactions and 232 genes.

155. UDP N acetyl D glucosamine 2 epimerase
   H2O_H2O + UDP N acetyl D glucosamine ⇌ N Acetyl D mannosamine + H_H + UDP_C9H11N2O12P2  (cytosol)
   Genes: rffE

156. O3 Acetyl L serine acetate lyase (adding hydrogen sulfide)
   O Acetyl L serine + 3 H_H + Reduced thioredoxin + Thiosulfate_O3S2 → Acetate_C2H3O2 + L Cysteine + Sulfite_O3S + Oxidized thioredoxin  (cytosol)
   Genes: sdaA

157. O acetylhomoserine lyase (L cysteine)
   O Acetyl L homoserine + L Cysteine → Acetate_C2H3O2 + L Cystathionine + 2 H_H  (cytosol)
   Genes: metC1 Closed in the default model.

158. NADH:cob(III)alamine_oxidoreductase
   2 Aquacobalamin_C62H99CoN13O15P + H_H + Nicotinamide adenine dinucleotide reduced → 2 Cob II alamin + 2 H2O_H2O + NAD+  (cytosol)
   Genes: fre

159. hydrogen sulfide:NADP+ oxidoreductase
   2 H2O_H2O + 3 NADP+ + Selenide_HSe → 4 H_H + 3 Nicotinamide adenine dinucleotide phosphate reduced + Selenite_O3Se  (cytosol)
   Genes: cysI and cysJ

160. 2 Octaprenyl 3 methyl 6 methoxy 1,4 benzoquinone
   2 Octaprenyl 3 methyl 6 methoxy 1 4 benzoquinone + H_H + Nicotinamide adenine dinucleotide phosphate reduced + O2_O2 → 2 Octaprenyl 3 methyl 5 hydroxy 6 methoxy 1 4 benzoquinone + H2O_H2O + NADP+  (cytosol)
   Genes: ubiF

161. Ubiquinone_biosynthesis
   2 Octaprenyl 3 methyl 5 hydroxy 6 methoxy 1 4 benzoquinone + S Adenosyl L methionine → S Adenosyl L homocysteine + Coenzyme Q + H_H  (cytosol)
   Genes: ubiG

162. Oxidoreductases
   Butanal_C4H8O + H_H + Nicotinamide adenine dinucleotide reduced ⇌ Butanol_C4H10O + NAD+  (cytosol)
   Genes: YP2993 or aRA11

163. 3alpha,7alpha,24 Trihydroxy 5beta cholestanoyl CoA oxidation
   3alpha 7alpha 24 Trihydroxy 5beta cholestanoyl CoA + NAD+ ⇌ 3alpha 7alpha Dihydroxy 5beta 24 oxocholestanoyl CoA + H_H + Nicotinamide adenine dinucleotide reduced  (cytosol)
   Genes: YP2993 or aRA11

164. Propanoyl CoA:acetyl CoA C acyltransferase
   3alpha 7alpha Dihydroxy 5beta 24 oxocholestanoyl CoA + CoA → Chenodeoxyglycocholoyl CoA + Propanoyl CoA  (cytosol)
   Genes: fadA or fadI

165. 3alpha,7alpha,12alpha,24 Tetrahydroxy 5beta cholestanoyl CoA oxidation
   3alpha 7alpha 12alpha 24 Tetrahydroxy 5beta cholestanoyl CoA + NAD+ ⇌ 3alpha 7alpha 12alpha Trihydroxy 5beta 24 oxocholestanoyl CoA + H_H + Nicotinamide adenine dinucleotide reduced  (cytosol)
   Genes: YP2993 or aRA11

166. Propanoyl CoA:acetyl CoA C acyltransferase
   3alpha 7alpha 12alpha Trihydroxy 5beta 24 oxocholestanoyl CoA + CoA → Choloyl CoA + Propanoyl CoA  (cytosol)
   Genes: fadA or fadI

167. S Adenosyl L methionine:uroporphyrin III C methyltransferase
   Dihydrosirohydrochlorin_C42H40N4O16 + 2 H_H + NAD+ → Nicotinamide adenine dinucleotide reduced + Sirohydrochlorin_C42H41N4O16  (cytosol)
   Genes: cysG

168. S Adenosyl L methionine:uroporphyrin III C methyltransferase
   Fe2_Fe + Sirohydrochlorin_C42H41N4O16 → 5 H_H + Siroheme_C42H36FeN4O16  (cytosol)
   Genes: cysG

169. Cyanoglycoside_glucohydrolase
   Cyanoglycoside_C8H11NO6R2 + H2O_H2O + H_H → Cyanohydrin_C2HNOR2 + D Glucose  (cytosol)
   Genes: bglB or bglX2

170. 2,5 diketo D gluconate reductase
   2 5 diketo D gluconate + H_H + Nicotinamide adenine dinucleotide phosphate reduced → 2 Dehydro D gluconate + NADP+  (cytosol)
   Genes: dkgA and dkgB

171. Phenylalanine_decarboxylase
   H_H + L Phenylalanine → CO2_CO2 + Phenylethylamine_C8H12N  (cytosol)
   Genes: dcd1

172. Phenylalanine_decarboxylase
   2 H_H + L Tryptophan → CO2_CO2 + Tryptamine_C10H14N2  (cytosol)
   Genes: dcd1

173. 5 Hydroxy L tryptophan decarboxy lyase
   H_H + 5 Hydroxy L tryptophan → CO2_CO2 + Serotonin_C10H13N2O  (cytosol)
   Genes: dcd1

174. S (hydroxymethyl)glutathione dehydrogenase
   NAD+ + S Hydroxymethyl glutathione ⇌ H_H + Nicotinamide adenine dinucleotide reduced + S Formylglutathione  (cytosol)
   Genes: adhC

175. 3,4 Dihydroxyphenylethyleneglycol:NAD+ oxidoreductase
   3 4 Dihydroxymandelaldehyde + H_H + Nicotinamide adenine dinucleotide reduced ⇌ 3 4 Dihydroxyphenylethyleneglycol + NAD+  (cytosol)
   Genes: adhC or adhE

176. 3 Hydroxy L kynurenine decarboxylase
   3 Hydroxy L kynurenine + H_H → 3 Hydroxykynurenamine + CO2_CO2  (cytosol)
   Genes: mhpD2 or ysuJ

177. 3 phosphonopyruvate carboxy lyase
   H_H + 3 Phosphonopyruvate → 2 Phosphonoacetaldehyde + CO2_CO2  (cytosol)
   Genes: mhpD2 or ysuJ

178. 4 Oxalocrotonate decarboxylase
   4 Oxalocrotonate + H2O_H2O + H_H → 4 Hydroxy 2 oxopentanoate + CO2_CO2  (cytosol)
   Genes: mhpD2 or ysuJ

179. aminoimidazole_carboxylase
   5 Amino 4 imidazole carboxylate + H_H → Aminoimidazole_C3H5N3 + CO2_CO2  (cytosol)
   Genes: mhpD2 or ysuJ

180. tartrate_dehydrogenase
   meso tartrate + NAD+ ⇌ H_H + Nicotinamide adenine dinucleotide reduced + oxaloglycolate_C4H2O6  (cytosol)
   Genes: leuB1

181. Nicotinamide ribonucleotide phosphohydrolase
   H2O_H2O + H_H + NMN_C11H14N2O8P → Phosphate_HO4P + N Ribosylnicotinamide  (cytosol)
   Genes: YP2370 or surE

182. D Amino acid dehydrogenase
   FAD + H2O_H2O + D Serine → FADH2 + Hydroxypyruvate_C3H3O4 + Ammonium_H4N  (cytosol)
   Genes: dadA1

183. D Amino acid dehydrogenase
   FAD + D Glutamate + H2O_H2O → 2 Oxoglutarate + FADH2 + Ammonium_H4N  (cytosol)
   Genes: dadA1

184. L erythro 4 Hydroxyglutamate:2 oxoglutarate aminotransferase
   2 Oxoglutarate + L erythro 4 Hydroxyglutamate → 4 Hydroxy 2 oxoglutarate + L Glutamate  (cytosol)
   Genes: aspC

185. 2 Oxogluterate dehydrogenase
   2 Oxoglutarate + CoA + NAD+ → CO2_CO2 + Nicotinamide adenine dinucleotide reduced + Succinyl CoA  (cytosol)
   Genes: (kgd and lpd and sucB) or (kgd and lpdA and sucB)

186. D Amino acid dehydrogenase
   FAD + H2O_H2O + D Phenylalanine → FADH2 + Ammonium_H4N + Phenylpyruvate_C9H7O3  (cytosol)
   Genes: dadA1

187. 3 dehydroquinate dehydratase
   3 Dehydroquinate ⇌ 3 Dehydroshikimate + H2O_H2O  (cytosol)
   Genes: eno

188. 3 Hydroxypropionyl CoA hydro lyase
   3 Hydroxypropionyl CoA ⇌ H2O_H2O + Propenoyl CoA  (cytosol)
   Genes: fadB or fadJ

189. (S) 3 Hydroxybutanoyl CoA hydro lyase
   Crotonoyl CoA + H2O_H2O ⇌ S 3 Hydroxybutanoyl CoA  (cytosol)
   Genes: fadB or fadJ

190. (S) 3 Hydroxybutanoyl CoA 3 epimerase
   S 3 Hydroxybutanoyl CoA ⇌ R 3 Hydroxybutanoyl CoA  (cytosol)
   Genes: fadB or fadJ

191. (2S,3S) 3 Hydroxy 2 methylbutanoyl CoA hydro liase
   H2O_H2O + Methylcrotonyl CoA → S 3 Hydroxy 2 methylbutyryl CoA  (cytosol)
   Genes: fadB or fadJ

192. cis 2 Methyl 5 isopropylhexa 2,5 dienoyl CoA hydro lyase
   cis 2 Methyl 5 isopropylhexa 2 5 dienoyl CoA + H2O_H2O → 3 Hydroxy 2 6 dimethyl 5 methylene heptanoyl CoA  (cytosol)
   Genes: fadB or fadJ

193. trans 2 Methyl 5 isopropylhexa 2,5 dienoyl CoA hydro lyase
   H2O_H2O + trans 2 Methyl 5 isopropylhexa 2 5 dienoyl CoA → 3 Hydroxy 2 6 dimethyl 5 methylene heptanoyl CoA  (cytosol)
   Genes: fadB or fadJ

194. S Aminomethyldihydrolipoylprotein:(6S) tetrahydrofolate aminomethyltransferase (ammonia forming)
   H2O_H2O + 5 10 Methenyltetrahydrofolate → 5 Formyltetrahydrofolate  (cytosol)
   Genes: gcvT

195. 2 oxo hept 3 ene 1,7 dioate hydratase
   2 Oxohept 3 enedioate + H2O_H2O → 2 4 Dihydroxyhept 2 enedioate  (cytosol)
   Genes: hpaH

196. 2,4 dihydroxyhept 2 ene 1,7 dioic acid aldolase
   2 4 Dihydroxyhept 2 enedioate → Pyruvate_C3H3O3 + Succinic semialdehyde  (cytosol)
   Genes: hpaI

197. 2 oxo hept 3 ene 1,7 dioate hydratase
   H2O_H2O + 2 Hydroxyhepta 2 4 dienedioate → 2 4 Dihydroxyhept 2 enedioate  (cytosol)
   Genes: hpaH

198. lactaldehyde_dehydrogenase
   H2O_H2O + L Lactaldehyde + NAD+ → 2 H_H + L Lactate + Nicotinamide adenine dinucleotide reduced  (cytosol)

199. 1,4 dihydroxy 2 naphthoyl CoA synthase
   O Succinylbenzoyl CoA ⇌ 1 4 Dihydroxy 2 naphthoyl CoA + H2O_H2O  (cytosol)
   Genes: menB

200. thioesterase
   1 4 Dihydroxy 2 naphthoyl CoA + H2O_H2O → CoA + 1 4 Dihydroxy 2 naphthoate + 2 H_H  (cytosol)
   Genes: mhpC3

201. 1,4 dihydroxy 2 naphthoate phytyltransferase
   1 4 Dihydroxy 2 naphthoate + Phytyl diphosphate → CO2_CO2 + Demethylphylloquinone_C30H44O2 + 2 H_H + Diphosphate_HO7P2  (cytosol)
   Genes: menA

202. demethylphylloquinone_methyltransferase
   S Adenosyl L methionine + Demethylphylloquinone_C30H44O2 → S Adenosyl L homocysteine + H_H + Vitamin K1  (cytosol)
   Genes: ubiE

203. O Succinyl L homoserine succinate lyase (adding cysteine)
   H2O_H2O + O Succinyl L homoserine → 2 Oxobutanoate + H_H + Ammonium_H4N + Succinate_C4H4O4  (cytosol)
   Genes: metC1 Closed in the default model.

204. ATP:L methione S adenosyltransferase
   ATP_C10H12N5O13P3 + H2O_H2O + Selenomethionine_C5H11NO2Se → Se Adenosylselenomethionine + Phosphate_HO4P + Diphosphate_HO7P2  (cytosol)
   Genes: metK

205. L aspartate oxidase
   L Aspartate + H2O_H2O + O2_O2 → Hydrogen peroxide + Ammonium_H4N + Oxaloacetate_C4H2O5  (cytosol)
   Genes: nadB

206. L 4 Hydroxyglutamate semialdehyde dehydration
   L 1 Pyrroline 3 hydroxy 5 carboxylate + H2O_H2O → L 4 Hydroxyglutamate semialdehyde  (cytosol)

207. 4 (4 Deoxy alpha D gluc 4 enuronosyl) D galacturonate lyase
   4 4 Deoxy alpha D gluc 4 enuronosyl D galacturonate + H2O_H2O ⇌ 5 Dehydro 4 deoxy D glucuronate + D Glucuronate  (cytosol)
   Genes: ogl

208. alpha Aminobutyryl histidine hydrolase
   H2O_H2O + Homocarnosine_C10H16N4O3 → 4 Aminobutanoate + L Histidine  (cytosol)
   Genes: pepD1

209. hydration of cysgly
   L Cysteinylglycine + H2O_H2O → L Cysteine + Glycine_C2H5NO2  (cytosol)
   Genes: pepN

210. Yersiniabactin_synthase
   3 S Adenosyl L methionine + 4 ATP_C10H12N5O13P3 + 3 L Cysteine + Malonyl CoA + Nicotinamide adenine dinucleotide reduced + Salicylic acid → 4 ADP_C10H12N5O10P2 + 3 S Adenosyl L homocysteine + CoA + 4 H_H + NAD+ + 4 Phosphate_HO4P + Yersiniabactin_C21H26N3O4S3  (cytosol)
   Genes: irp1 and irp2 and ybtE and ybtU

211. hydration of reduced glutothione
   Reduced glutathione + H2O_H2O → L Cysteinylglycine + L Glutamate  (cytosol)
   Genes: pepT

212. Phosphatidylglycerol phosphate phosphatase
   H2O_H2O + Phosphatidylglycerophosphate_C38H71O13P2 → Phosphatidylglycerol_C38H72O10P + Phosphate_HO4P  (cytosol)
   Genes: pgpA and pgpB5

213. Phospholipase A (phosphatidylglycerol)
   H2O_H2O + Phosphatidylglycerol_C38H72O10P → acyl glycerophosphoglycerol + 0.208 Heptadecanoic acid cyclopentane + 0.006 Dodecanoic acid + H_H + 0.292 Hexadecanoate n C160 + 0.333 Hexadecenoate n C161 + 0.011 octadecanoate n C180 + 0.123 octadecenoate n C181 + 0.027 tetradecanoate n C140  (cytosol)
   Genes: pldA

214. Lysophospholipase L (acyl glycerophosphoglycerol)
   acyl glycerophosphoglycerol + H2O_H2O → 0.208 Heptadecanoic acid cyclopentane + 0.006 Dodecanoic acid + Glycerophosphoglycerol_C6H14O8P + H_H + 0.292 Hexadecanoate n C160 + 0.333 Hexadecenoate n C161 + 0.011 octadecanoate n C180 + 0.123 octadecenoate n C181 + 0.027 tetradecanoate n C140  (cytosol)
   Genes: pldB2 or tesA

215. Lysophospholipase L (acyl transfer to phosphatidylglycerol)
   acyl glycerophosphoglycerol + Phosphatidylglycerol_C38H72O10P → acyl phosphatidylglycerol + Glycerophosphoglycerol_C6H14O8P  (cytosol)
   Genes: pldB2 or tesA

216. alkaline_phosphatase
   2 Amino 4 hydroxy 6 erythro 1 2 3 trihydroxypropyl dihydropteridine triphosphate + 3 H2O_H2O → Dihydroneopterin_C9H13N5O4 + 2 H_H + 3 Phosphate_HO4P  (cytosol)
   Genes: phoA

217. Glycerone phosphate phosphohydrolase (alkaline optimum)
   Dihydroxyacetone phosphate + H2O_H2O → Dihydroxyacetone_C3H6O3 + Phosphate_HO4P  (cytosol)
   Genes: phoA

218. Phospholipase A (phosphatidylcholine)
   H2O_H2O + Phosphatidylcholine_C40H77NO8P → 2 Acyl sn glycero 3 phosphocholine + 0.208 Heptadecanoic acid cyclopentane + 0.006 Dodecanoic acid + H_H + 0.292 Hexadecanoate n C160 + 0.333 Hexadecenoate n C161 + 0.011 octadecanoate n C180 + 0.123 octadecenoate n C181 + 0.027 tetradecanoate n C140  (cytosol)
   Genes: pldA

219. phosphoribosylglycinamide_formyltransferase
   N1 5 Phospho D ribosyl glycinamide + H2O_H2O + 5 10 Methenyltetrahydrofolate → N2 Formyl N1 5 phospho D ribosyl glycinamide + H_H + 5 6 7 8 Tetrahydrofolate  (cytosol)
   Genes: purN

220. L 1 Pyrroline 3 hydroxy 5 carboxylate:NAD+ oxidoreductase
   L 1 Pyrroline 3 hydroxy 5 carboxylate + 2 H2O_H2O + NAD+ → L erythro 4 Hydroxyglutamate + 2 H_H + Nicotinamide adenine dinucleotide reduced  (cytosol)
   Genes: putA

221. Digalactosyl diacylglycerol galactohydrolase
   Digalactosyl diacylglycerol + H2O_H2O → 1 2 Diacyl 3 beta D galactosyl sn glycerol + D Galactose  (cytosol)
   Genes: galA

222. Raffinose_galactohydrolase
   H2O_H2O + Raffinose_C18H32O16 → D Galactose + Sucrose_C12H22O11  (cytosol)
   Genes: galA

223. alpha D Glucoside glucohydrolase
   H2O_H2O + Sucrose_C12H22O11 → D Fructose + D Glucose  (cytosol)
   Genes: YP3545 or malZ

224. fructokinase
   ATP_C10H12N5O13P3 + D Fructose → ADP_C10H12N5O10P2 + D Fructose 6 phosphate  (cytosol)
   Genes: nagC1

225. Stachyose_galactohydrolase
   H2O_H2O + Stachyose_C24H42O21 → D Galactose + Raffinose_C18H32O16  (cytosol)
   Genes: galA

226. Digalactosylceramide_galactohydrolase
   Digalactosylceramide_C46H86NO13 + H2O_H2O → Cerebroside_C40H76NO8 + D Galactose  (cytosol)
   Genes: galA

227. Lipopolysaccharide synthesis (25 C Flea(c))
   ADP D glycero D manno heptose + 3 ADP L glycero D manno heptose + H2O_H2O + KDO 2 lipid IV A + UDP N acetyl D glucosamine + UDPglucose_C15H22N2O17P2 → 4 ADP_C10H12N5O10P2 + 7 H_H + lipopolysaccharide Yersinia pestis flea c + 2 UDP_C9H11N2O12P2  (cytosol)
   Genes: kdtX and rfaC and rfaF and rfaQ

228. 1D myo Inositol 3 phosphate phosphahydrolase
   H2O_H2O + 1D myo Inositol 3 phosphate → myo Inositol + Phosphate_HO4P  (cytosol)
   Genes: suhB

229. myo Inositol 4 phosphate phosphahydrolase
   H2O_H2O + 1D myo Inositol 4 phosphate → myo Inositol + Phosphate_HO4P  (cytosol)
   Genes: suhB

230. hexosaminidase
   Chitobiose_C16H28N2O11 + H2O_H2O → 2 N Acetyl D glucosamine  (cytosol)
   Genes: bglX1 or chb

231. N acetylglucosamine kinase
   N Acetyl D glucosamine + ATP_C10H12N5O13P3 → N Acetyl D glucosamine 6 phosphate + ADP_C10H12N5O10P2  (cytosol)
   Genes: nagC4

232. Trihexosylceramide N acetylhexosaminohydrolase
   N Acetyl D galactosamine + Trihexosylceramide_C52H96NO18 ⇌ Globoside_C60H109N2O23 + H2O_H2O  (cytosol)
   Genes: bglX1 or chb

233. D Cysteine sulfide lyase (deaminating)
   D Cysteine + H2O_H2O → Hydrogen sulfide + Ammonium_H4N + Pyruvate_C3H3O3  (cytosol)
   Genes: acd

234. L Cystine Lysteine lyase (deaminating)
   L Cystine + H2O_H2O → Ammonium_H4N + Pyruvate_C3H3O3 + Thiocysteine_C3H7NO2S2  (cytosol)
   Genes: metC2 or metC3

235. Selenocystathionine L homocysteine lyase (deaminating)
   H2O_H2O + Selenocystathionine_C7H14N2O4Se → Ammonium_H4N + Pyruvate_C3H3O3 + Selenohomocysteine_C4H9NO2Se  (cytosol)
   Genes: metC2 or metC3

236. selenomethionine_synthesis
   S Adenosyl L methionine + Selenohomocysteine_C4H9NO2Se → S Adenosyl L homocysteine + H_H + Selenomethionine_C5H11NO2Se  (cytosol)

237. beta D Glucoside glucohydrolase
   Cellobiose_C12H22O11 + H2O_H2O → 2 D Glucose  (cytosol)
   Genes: bglB or bglX2

238. ADPribose_ribophosphohydrolase
   ADP ribose + H2O_H2O → AMP_C10H12N5O7P + alpha D Ribose 5 phosphate  (cytosol)
   Genes: nudF

239. alpha D Glucoside glucohydrolase
   H2O_H2O + Maltose_C12H22O11 → 2 D Glucose  (cytosol)
   Genes: YP3545 or malZ

240. agmatine_deiminase
   Agmatine_C5H16N4 + H2O_H2O → Ammonium_H4N + N carbamoylputrescine  (cytosol)
   Genes: YP3503

241. glutaminase
   D Glutamine + H2O_H2O → D Glutamate + Ammonium_H4N  (cytosol)
   Genes: glsA1 or glsA2

242. 3 Phospho D glyceroyl phosphate phosphohydrolase
   3 Phospho D glyceroyl phosphate + H2O_H2O → 3 Phospho D glycerate + Phosphate_HO4P  (cytosol)
   Genes: acyP

243. Acetyl phosphate phosphohydrolase
   Acetyl phosphate + H2O_H2O → Acetate_C2H3O2 + H_H + Phosphate_HO4P  (cytosol)
   Genes: acyP

244. xylonate_carboxylase
   2 3 Diketo L gulonate + H2O_H2O → CO2_CO2 + L Xylonate  (cytosol)
   Genes: mhpD2 or ysuJ

245. lyxonate_carboxylase
   2 3 Diketo L gulonate + H2O_H2O → CO2_CO2 + L Lyxonate  (cytosol)
   Genes: mhpD2 or ysuJ

246. myo Inositol hexakisphosphate 6 phosphohydrolase
   H2O_H2O + phytic acid → H_H + myo Inositol 1 2 3 4 5 pentakisphosphate + Phosphate_HO4P  (cytosol)
   Genes: appA

247. Riboflavin 5 phosphate phosphohydrolase (acid optimum)
   FMN_C17H19N4O9P + H2O_H2O → Phosphate_HO4P + Riboflavin_C17H20N4O6  (cytosol)
   Genes: appA

248. 3 Isopropylbut 3 enoyl CoA thioesterase
   3 Isopropylbut 3 enoyl CoA + H2O_H2O → 3 Isopropylbut 3 enoic acid + CoA + 2 H_H  (cytosol)
   Genes: YP1994 and tesA and tesB

249. myo inositol catabolism protein IolD
   D 2 3 Diketo 4 deoxy epi inositol + H2O_H2O → 2 Deoxy 5 keto D gluconic acid + H_H  (cytosol)
   Genes: ilvB1

250. myo inositol catabolism protein IoIB and IolC
   ATP_C10H12N5O13P3 + 2 Deoxy 5 keto D gluconic acid → ADP_C10H12N5O10P2 + 2 Deoxy 5 keto D gluconic acid 6 phosphate + H_H  (cytosol)
   Genes: YP1128 or rbsK2

251. 2 Deoxy 5 keto D gluconic acid 6 phosphate Dihydroxyacetone phosphate lyase
   2 Deoxy 5 keto D gluconic acid 6 phosphate → Dihydroxyacetone phosphate + 3 Oxopropanoate  (cytosol)
   Genes: fba or fbaA

252. L Xylulose 1 phosphate lactaldehyde lyase
   L Xylulose 1 phosphate ⇌ Dihydroxyacetone phosphate + Glycolaldehyde_C2H4O2  (cytosol)
   Genes: rhaD

253. Sedoheptulose 1,7 bisphosphate D glyceraldehyde 3 phosphate lyase
   Dihydroxyacetone phosphate + D Erythrose 4 phosphate → Sedoheptulose 1 7 bisphosphate  (cytosol)
   Genes: fba or fbaA

254. 3 Oxopropanoate:NAD+ oxidoreductase (decarboxylating, CoA acetylating)
   CoA + NAD+ + 3 Oxopropanoate → Acetyl CoA + CO2_CO2 + Nicotinamide adenine dinucleotide reduced  (cytosol)
   Genes: putA1

255. Nicotinamide ribonucleotide phosphohydrolase
   H2O_H2O + Nicotinate D ribonucleotide → 2 H_H + Phosphate_HO4P + Nicotinate D ribonucleoside  (cytosol)
   Genes: YP2370 or surE

256. Adenosine 3',5' phosphate 5' nucleotidohydrolase
   cAMP_C10H11N5O6P + H2O_H2O → AMP_C10H12N5O7P  (cytosol)
   Genes: YP2500

257. selenite_oxidation
   O2_O2 + 2 Selenite_O3Se → 2 Selenic acid  (cytosol)

258. Selenocysteine_reductase
   Nicotinamide adenine dinucleotide reduced + Selenocysteine_C3H7NO2Se → L Alanine + NAD+ + Selenide_HSe  (cytosol)
   Genes: csdB1

259. alanine racemase (irreversible)
   L Alanine → D Alanine  (cytosol)
   Genes: alr

260. Valine pyruvate aminotransferase
   3 Methyl 2 oxobutanoate + L Alanine → Pyruvate_C3H3O3 + L Valine  (cytosol)
   Genes: avtA

261. acyl CoA:sn glycerol 3 phosphate 1 O acyltransferase
   Acyl CoA + Glycerol 3 phosphate → 1 Acyl sn glycerol 3 phosphate + CoA + H_H  (cytosol)
   Genes: plsB

262. 1 acyl sn glycerol 3 phosphate acyltransferase
   Acyl CoA + 1 Acyl sn glycerol 3 phosphate → CoA + H_H + 1 2 Diacyl sn glycerol 3 phosphate phosphatidate  (cytosol)
   Genes: plsC2

263. Propanoate:CoA ligase (AMP forming)
   ATP_C10H12N5O13P3 + CoA + Propionate n C30 → AMP_C10H12N5O7P + Propanoyl CoA + Diphosphate_HO7P2  (cytosol)
   Genes: acs

264. ATP:D ribulose 5 phosphotransferase
   ATP_C10H12N5O13P3 + D Ribulose → ADP_C10H12N5O10P2 + H_H + D Ribulose 5 phosphate  (cytosol)
   Genes: araB1

265. ATP:D ribulose 5 phosphate 1 phosphotransferase
   ATP_C10H12N5O13P3 + D Ribulose 5 phosphate → ADP_C10H12N5O10P2 + H_H + D Ribulose 1 5 bisphosphate  (cytosol)
   Genes: prk

266. Choline:(acceptor) 1 oxidoreductase
   Choline_C5H14NO + FAD → Betaine aldehyde + FADH2  (cytosol)
   Genes: betA

267. Glutathione:hydrogen peroxide oxidoreductase
   2 Reduced glutathione + Hydrogen peroxide → Oxidized glutathione + 2 H2O_H2O  (cytosol)
   Genes: btuE

268. 2 amino 4 hydroxydihydropteridine 6 methenyltransferase
   4 Aminobenzoate + 6 hydroxymethyl dihydropterin → Dihydropteroate_C14H13N6O3 + H2O_H2O + H_H  (cytosol)
   Genes: folP

269. Peptidoglycan subunit synthesis
   Undecaprenyl diphospho N acetylmuramoyl N acetylglucosamine L ala D glu meso 2 6 diaminopimeloyl D ala D ala → H_H + Peptidoglycan subunit + Undecaprenyl diphosphate  (cytosol)
   Genes: ftsI and mrcB

270. 5 Carboxymethyl 2 hydroxymuconate delta2,delta4 2 oxo,delta3 isomerase
   5 Carboxymethyl 2 hydroxymuconate ⇌ 5 Carboxy 2 oxohept 3 enedioate;  (cytosol)
   Genes: hpaF

271. ydorogen peroxide:hydrogen peroxide oxidoreductase
   2 3 Hydroxyanthranilate + 2 O2_O2 → Cinnavalininate_C14H8N2O6 + 2 Hydrogen peroxide + 2 H_H  (cytosol)
   Genes: katA or katG Closed in the default model.

272. Hydorogen peroxide:hydrogen peroxide oxidoreductase
   Hydrogen peroxide + Methanol_CH4O → formaldehyde_CH2O + 2 H2O_H2O  (cytosol)
   Genes: katA or katG

273. Lipopolysaccharide synthesis (25 C Flea(d))
   3 ADP L glycero D manno heptose + KDO lipid IV A + UDP N acetyl D glucosamine + UDPglucose_C15H22N2O17P2 + UDPgalactose_C15H22N2O17P2 → 3 ADP_C10H12N5O10P2 + 6 H_H + lipopolysaccharide Yersinia pestis flea d + 3 UDP_C9H11N2O12P2  (cytosol)
   Genes: kdtX and rfaC and rfaF and rfaQ

274. Yersinabactin_iron
   Fe2_Fe + Yersiniabactin_C21H26N3O4S3 → Yersiniabactin Fe complex  (extra_organism)
   Genes: gapfilled

275. Yersiniabactin Iron import
   Yersiniabactin Fe complex → Fe2_Fe + Yersiniabactin_C21H26N3O4S3  (cytosol)
   Genes: gapfilled

276. ECA_polymerization
   Undecaprenyl diphospho N acetylglucosamine N acetylmannosaminuronate N acetamido 4 6 dideoxy D galactose → Enterobacterial common antigen polysaccharide + H_H + Undecaprenyl diphosphate  (cytosol)
   Genes: gapfilled

277. galactan_synthesis
   UDPgalactose_C15H22N2O17P2 → 0.02 Galactan_C300H502O275 + H_H + UDP_C9H11N2O12P2  (cytosol)

278. dmlz_oxidation
   6 7 Dimethyl 8 1 D ribityl lumazine + Quinone_C6H4O2 → 7 Hydroxy 6 methyl 8 ribityl lumazine + Hydroquinone_C6H6O2  (cytosol)

279. ceramide ciliatine synthesis
   ceramide_C34H66NO3 + CMP 2 aminoethylphosphonate → Ceramide 2 aminoethylphosphonate + CMP_C9H12N3O8P + H_H  (cytosol)
   Genes: pmrF

280. 1 (5 phosphoribosyl) 5 [(5 phosphoribosylamino)methylideneamino)imidazole 4 carboxamide isomerase (irreversible)
   1 5 Phosphoribosyl 5 5 phosphoribosylamino methylideneaminoimidazole 4 carboxamide → 5 5 phospho 1 deoxyribulos 1 ylamino methylideneamino 1 5 phosphoribosyl imidazole 4 carboxamide  (cytosol)
   Genes: hisA

281. trans 4 Hydroxy L proline:NAD+ 5 oxidoreductase
   NAD+ + trans 4 Hydroxy L proline → L 1 Pyrroline 3 hydroxy 5 carboxylate + H_H + Nicotinamide adenine dinucleotide reduced  (cytosol)
   Genes: proC

282. trans 4 Hydroxy L proline:NADP+ 5 oxidoreductase
   NADP+ + trans 4 Hydroxy L proline → L 1 Pyrroline 3 hydroxy 5 carboxylate + H_H + Nicotinamide adenine dinucleotide phosphate reduced  (cytosol)
   Genes: proC

283. trans 4 Hydroxy L proline:FAD+ oxidoreductase
   FAD + trans 4 Hydroxy L proline → L 1 Pyrroline 3 hydroxy 5 carboxylate + FADH2  (cytosol)
   Genes: putA

284. Lipopolysaccharide synthesis (25 C Flea(b))
   3 ADP L glycero D manno heptose + KDO 2 lipid IV A + UDP N acetyl D glucosamine + UDPglucose_C15H22N2O17P2 + UDPgalactose_C15H22N2O17P2 → 3 ADP_C10H12N5O10P2 + 7 H_H + lipopolysaccharide Yersinia pestis flea b + 3 UDP_C9H11N2O12P2  (cytosol)
   Genes: kdtX and rfaC and rfaF and rfaQ

285. L Serine hydro lyase (deaminating)
   L Serine → Dehydroalanine_C3H5NO2 + H2O_H2O  (cytosol)
   Genes: sdaA

286. O3 Acetyl L serine acetate lyase (adding hydrogen sulfide)
   O Acetyl L serine + Thiosulfate_O3S2 → Acetate_C2H3O2 + S Sulfo L cysteine  (cytosol)
   Genes: sdaA

287. S Adenosylmethioninamine:putrescine 3 aminopropyltransferase
   5 Methylthioadenosine + Spermine_C10H30N4 → S Adenosylmethioninamine + H_H + Spermidine_C7H22N3  (cytosol)
   Genes: speE

288. glutaryl coA synthesis
   CoA + NAD+ + 2 Oxoadipate → CO2_CO2 + Glutaryl CoA + Nicotinamide adenine dinucleotide reduced  (cytosol)
   Genes: (kgd and lpd and sucB) or (kgd and lpdA and sucB)

289. NAD_transhydrogenase
   NAD+ + Nicotinamide adenine dinucleotide phosphate reduced → Nicotinamide adenine dinucleotide reduced + NADP+  (cytosol)
   Genes: pntA and pntB

290. L Aspartate:2 oxoglutarate aminotransferase
   L Aspartate + Prephenate_C10H8O6 → L Arogenate + Oxaloacetate_C4H2O5  (cytosol)
   Genes: tyrB

291. UDP N acetylglucosamine 2 epimerase
   UDP N acetyl D glucosamine ⇌ UDP N acetyl D mannosamine  (cytosol)
   Genes: rffE

292. 2 octaprenyl 6 methoxyphenol hydroxylase
   2 Octaprenyl 6 methoxyphenol + Nicotinamide adenine dinucleotide phosphate reduced + O2_O2 → 2 Octaprenyl 6 methoxy 1 4 benzoquinone + H2O_H2O + H_H + NADP+  (cytosol)
   Genes: ubiH

293. UBIEx2
   2 Octaprenyl 6 methoxy 1 4 benzoquinone + S Adenosyl L methionine → 2 Octaprenyl 3 methyl 6 methoxy 1 4 benzoquinone + S Adenosyl L homocysteine + H_H  (cytosol)
   Genes: ubiE

294. Farnesyl diphosphate:Isopentenyl diphosphate farnesyl transferase
   Farnesyl diphosphate + Isopentenyl diphosphate → trans trans cis Geranylgeranyl diphosphate + Diphosphate_HO7P2  (cytosol)
   Genes: uppS

295. undecaprenyl pyrophosphate synthetase
   trans trans cis Geranylgeranyl diphosphate + 7 Isopentenyl diphosphate → di trans poly cis Undecaprenyl diphosphate + 7 Diphosphate_HO7P2  (cytosol)
   Genes: uppS

296. salicylate_synthetase
   chorismate_C10H8O6 → Pyruvate_C3H3O3 + Salicylic acid  (cytosol)
   Genes: ybtS

297. dihydropteridine triphosphate lyase
   2 Amino 4 hydroxy 6 erythro 1 2 3 trihydroxypropyl dihydropteridine triphosphate → 6 Pyruvoyltetrahydropterin + Inorganic triphosphate  (cytosol)
   Genes: YP0313

298. sorbitol_dehydrogenase
   NADP+ + D Sorbitol 6 phosphate ⇌ Nicotinamide adenine dinucleotide phosphate reduced + Sorbose 1 phosphate  (cytosol)
   Genes: YP2993 or aRA11

299. 3 Hydroxy 2 methylpropanoate:NAD+ oxidoreductase
   S 3 Hydroxyisobutyrate + NAD+ ⇌ S Methylmalonate semialdehyde + Nicotinamide adenine dinucleotide reduced  (cytosol)
   Genes: fadB or fadJ

300. MMSA_dehydrogenase
   CoA + S Methylmalonate semialdehyde + NAD+ → CO2_CO2 + H_H + Nicotinamide adenine dinucleotide reduced + Propanoyl CoA  (cytosol)
   Genes: putA1

301. methanol:NAD+_oxidoreductase
   Methanol_CH4O + NAD+ → formaldehyde_CH2O + H_H + Nicotinamide adenine dinucleotide reduced  (cytosol)
   Genes: eutG

302. Lipopolysaccharide synthesis (37 C Mammalian, 25 c Flea (a))
   ADP D glycero D manno heptose + 3 ADP L glycero D manno heptose + KDO 2 lipid IV A + UDP N acetyl D glucosamine + UDPglucose_C15H22N2O17P2 → 4 ADP_C10H12N5O10P2 + 6 H_H + lipopolysaccharide Yersinia pestis mammal + 2 UDP_C9H11N2O12P2  (cytosol)
   Genes: kdtX and rfaC and rfaF and rfaQ

303. Pectin_degradation
   1500 H2O_H2O + Pectin C26H36O23 n → 500 4 4 Deoxy alpha D gluc 4 enuronosyl D galacturonate + 1000 Methanol_CH4O  (extra_organism)
   Genes: YP3757 and pelY

304. tyrosine_decarboxylase
   L Tyrosine → CO2_CO2 + Tyramine_C8H11NO  (cytosol)
   Genes: dcd1

305. 5 Hydroxykynurenamine decarboxy lyase
   5 Hydroxykynurenine → 5 Hydroxykynurenamine + CO2_CO2  (cytosol)
   Genes: dcd1

306. 3alpha,7alpha Dihydroxy 5beta cholestan 26 al reduction
   3alpha 7alpha 26 Trihydroxy 5beta cholestane + NAD+ → 3alpha 7alpha Dihydroxy 5beta cholestan 26 al + H_H + Nicotinamide adenine dinucleotide reduced  (cytosol)
   Genes: adhC or adhE

307. Carboxy_lyases
   enol Oxaloacetate → CO2_CO2 + Pyruvate_C3H3O3  (cytosol)
   Genes: mhpD2 or ysuJ

308. Carboxy_lyases
   Homogentisate_C8H7O4 + Nicotinamide adenine dinucleotide phosphate reduced + O2_O2 → CO2_CO2 + Gentisate aldehyde + H2O_H2O + NADP+  (cytosol)
   Genes: mhpD2 or ysuJ

309. Isomerases
   2 Hydroxyhepta 2 4 dienedioate ⇌ 2 Oxohept 3 enedioate  (cytosol)
   Genes: mhpD2

310. 2 hydroxymuconate isomerase
   2 Hydroxymuconate ⇌ 4 Oxalocrotonate  (cytosol)
   Genes: mhpD2

311. D malate dehydrogenase
   D malate + NAD+ → CO2_CO2 + Nicotinamide adenine dinucleotide reduced + Pyruvate_C3H3O3  (cytosol)
   Genes: leuB1

312. IolE_protein
   2 Inosose → D 2 3 Diketo 4 deoxy epi inositol + H2O_H2O  (cytosol)
   Genes: iolE

313. Propanoyl CoA:acetyl CoA C acyltransferase
   3alpha 7alpha Dihydroxy 5beta cholestanoyl CoA + CoA → Chenodeoxycholoyl CoA + 2 H_H + Propanoyl CoA  (cytosol)
   Genes: fadA or fadI

314. aspartate_racemase
   L Aspartate ⇌ D Aspartate  (cytosol)
   Genes: racX

315. 4 alpha L fucosyltransferase
   3 D Glucosyl 1 2 diacylglycerol + UDPglucose_C15H22N2O17P2 → Diglucosyl diacylglycerol + H_H + UDP_C9H11N2O12P2  (cytosol)
   Genes: wecF1